Pathway figure: Changes in phenylpropanoid biosynthesis pathway genes and metabolites under drought stress during the booting stage
Paper: Integrated transcriptome and metabolome analysis reveals the molecular mechanisms of drought response in Setaria italica during the booting stage. Meihong Huang, et al. BMC Plant Biol. 2026;26(NA). PMC13040915, F5

Caption: Changes in phenylpropanoid biosynthesis pathway genes and metabolites under drought stress during the booting stage. The blue and red color blocks represent the fragments per kilobase of transcript per million mapped reads (FPKM) values of DEGs, while the brownish red and purple color blocks represent changes in metabolite content
